Zur regulon
Thauera sp. MZ1T, RegPrecise 3

Biological process: Zinc homeostasis
Effector: Zinc ion, (Zn2+)
Regulator family: FUR
Regulator locus tag: Tmz1t_3496
Regulog: Zur - Various betaproteobacteria
Regulator type: Transcription factor
Regulation mode: repressor
Size: 9 genes in 2 operons
Method: comparative genomics reconstruction; positions are relative to the first gene's start codon

Regulated operons:
- PF10986-COG1124-COG0577-PF11736. Site: TTGATGCAACATTGTAGCATTAG at -99 (score 6.4). Genes: PF10986 (Tmz1t_3495): Predicted ABC transport system, substrate-binding protein; COG1124 (Tmz1t_3494): Predicted ABC transport system, ATP-binding protein; COG0577 (Tmz1t_3493): Predicted ABC transport system, permease protein; PF11736 (Tmz1t_3492): Lipoprotein, putative.
- zur-Tmz1t_3497-znuC-znuB-znuA. Site: CTAATGCTACAATGTTGCATCAA at -81 (score 6.5). Genes: zur (Tmz1t_3496): Zinc uptake regulation protein Zur; Tmz1t_3497: Hypothetical protein; znuC (Tmz1t_3498): Zinc ABC transporter, ATP-binding protein ZnuC; znuB (Tmz1t_3499): Zinc ABC transporter, inner membrane permease protein ZnuB; znuA (Tmz1t_3500): Zinc ABC transporter, periplasmic-binding protein ZnuA.
